# Myelogenous leukemia cell line KG-1
Organism: Homo sapiens
Source: UniProt tissue, tissue

Members (2):
CSF3R, LTC4S